Biosynthesis of Sec and de novo synthesis of Cys
Biosynthesis of Selenocysteine, the 21st Amino Acid in the Genetic Code, and a Novel Pathway for Cysteine Biosynthesis. Anton A. Turanov, et al. Adv Nutr. 2011 Mar;2(2):122-128. PMC3065758, F1

Biosynthesis of Sec and de novo synthesis of Cys. The complete synthesis of Sec on its tRNA in eukaryotes and archaea wherein selenite and ATP are substrates for SPS2 yielding selenophosphate that interacts with SecS, and the intermediate, likely dehydroalanine, to generate Sec-tRNA[Ser]Sec is shown on the right in the upper pathway. In the lower pathway, the de novo synthesis of Cys is shown in mammals wherein sulfide and ATP are substrates for SPS2 yielding thiophosphate that interacts with SecS, and the intermediate, likely dehydroalanine, to yield Cys-tRNA[Ser]Sec. See text for further details.
